FLT1 (fms related receptor tyrosine kinase 1)
Homo sapiens, HTRIdb

Content: experimentally verified transcription factor binding to human genes, grouped by technique and paper

Electrophoretic Mobility Shift Assay, PMID 19118563 (1):
- PTGIR (prostaglandin I2 receptor)
